Enhancing anti-tumour innate immunity by targeting the DNA damage response and pattern recognition receptors in combination with radiotherapy
Enhancing anti-tumour innate immunity by targeting the DNA damage response and pattern recognition receptors in combination with radiotherapy. Charleen M. L. Chan Wah Hak, et al. Front Oncol. 2022;12:971959. PMC9465159, F1

Druggable targets of the DNA damage response (DDR) pathway currently tested in clinical trials. Radiotherapy induces DNA damage and cell death. Nucleic acid sensing pathways detect cytoplasmic DNA and RNA to stimulate downstream pathways. Cytoplasmic DNA activates the Cyclic GMP–AMP synthase (cGAS) to produce cyclic GMP–AMP (cGAMP) that activates the stimulator of interferon genes (STING) pathway, leading to type I interferon (IFN) production. Radiotherapy-induced type I interferon (IFN) can induce RNA sensor activation through RNA polymerase III conversion of DNA to double-stranded RNA (dsRNA), radiotherapy-induced small non-coding RNA (sncRNA) or STAT1-induced dsRNA synthesis from endogenous retroviral elements (ERVs). These activate (RIG-I)-like receptors (RLRs), melanoma differentiation-associated protein 5 (MDA5) and retinoic acid-inducible gene-I (RIG-I), which also drives pro-inflammatory signalling through type I IFN and pro-inflammatory cytokine production. Toll-like receptors (TLRs) can recognise damage-associated molecular patterns (DAMPs) of single-stranded RNA (ssRNA), dsRNA or unmethylated CpG DNA in intracellular compartments such as endosomes, to lead to activation of nuclear factor-κB (NF-κB), mitogen-activated protein kinase (MAPKs) and interferon regulatory factors (IRFs). DNA damage repair mechanisms of single- (SSB) and double-strand breaks (DSB) are often upregulated by cancer cells to avoid cell cycle arrest or death. Inhibitors of DNA damage repair components, such as ataxia telangiectasia- mutated (ATM), ataxia telangiectasia and Rad3-related protein (ATR), DNA-dependent protein kinase, catalytic subunit (DNA-PKcs), poly(ADP- ribose) polymerase 1 (PARP-1) and Wee1 (Wee1-like protein kinase) function to propel the cell through the cell cycle, despite the presence of unrepaired damage, leading to accumulation of cytosolic DNA. This leads to cross-talk with the nucleic acid sensing pathway via activation of the cGAS-STING pathway and dsRNA stress pathway via promotion of ERV expression. These two pathways, through positive and negative cross-talk, shape the radiotherapy-induced DDR response that feeds into anti-tumour immune effects, including recruitment of tumour-infiltrating CD8+ T-cells, natural killer (NK) cells and CD11b+ innate immune cells, such as macrophages and neutrophils. Maturation and activation of dendritic cells (DCs) is increased, including DC cross-presentation of tumour-associated antigens to naive T-cells, which can become activated leading to T-cell-mediated cytotoxic-killing of cancer cells. Furthermore, the immunosuppressive effects of myeloid-derived suppressor cells (MDSCs) and regulatory T-cells (Tregs) can be reversed and macrophages can be repolarised from M2 to an M1 pro-inflammatory phenotype. Chk, checkpoint kinase; IKKi, inducible IκB kinase; IL, interleukin; IRAK, Interleukin 1 Receptor-Associated Kinase; MAVS, mitochondrial anti-viral-signalling protein; MyD88, Myeloid differentiation primary response 88; TBK, TANK-binding kinase 1; TNFα, tumour necrosis factor alpha; TRAF3, TNF Receptor-Associated Factor 3. Created with BioRender.com.

Possible Homo sapiens genes, matched automatically to the figure's text: TNF, CGAS, MAVS, IRF3, IRF7, IL6, IL1B, ATM, IRAK2, IRAK1, IRAK4, MYD88, TRAF3, SSB, IL4, ATR, PARP1, WEE1
Possible Mus musculus genes, matched automatically to the figure's text: Tnf, Cgas, Mavs, Irf3, Irf7, Il6, Atm, Irak2, Irak1, Irak4, Myd88, Traf3, Ssb, Il4, Atr, Parp1, Wee1
